MNXR205582: reaction in the MetaNetX namespace

Reaction: NADH (MNXM10) + diphosphate (MNXM11) + propanoyl-CoA (MNXM1364266) + 7'-Carboxy-gamma-chromanol (MNXM1376874) + AMP (MNXM728294) + H2O2 (MNXM732620) = 9'-Carboxy-gamma-chromanol (MNXM1119333) + ATP (MNXM3) + CoA (MNXM727276) + O2 (MNXM735438) + NAD(+) (MNXM8)
Not balanced or not checked.
Compounds:
- NADH (MNXM10; chebi:57945), C21H27N7O14P2, charge -2, SMILES NC(=O)C1=CN([C@@H]2O[C@H](COP(=O)([O-])OP(=O)([O-])OC[C@H]3O[C@@H](N4C=NC5=C4N=CN=C5N)[C@H](O)[C@@H]3O)[C@@H](O)[C@H]2O)C=CC1
- diphosphate (MNXM11; chebi:33019), HO7P2, charge -3, SMILES [H]OP(=O)([O-])OP(=O)([O-])[O-]
- propanoyl-CoA (MNXM1364266; chebi:57392), C24H36N7O17P3S, charge -4, SMILES CCC(=O)SCCNC(=O)CCNC(=O)[C@H](O)C(C)(C)COP(=O)([O-])OP(=O)([O-])OC[C@H]1O[C@@H](N2C=NC3=C2N=CN=C3N)[C@H](O)[C@@H]1OP(=O)([O-])[O-]
- 7'-Carboxy-gamma-chromanol (MNXM1376874; chebi:189982), C20H30O4, charge 0, SMILES CC1=C(C)C2=C(C=C1O)CC[C@@](C)(CCC[C@@H](C)CCC(=O)O)O2
- AMP (MNXM728294; chebi:456215), C10H12N5O7P, charge -2, SMILES NC1=NC=NC2=C1N=CN2[C@@H]1O[C@H](COP(=O)([O-])[O-])[C@@H](O)[C@H]1O
- H2O2 (MNXM732620; chebi:16240), H2O2, charge 0, SMILES [H]OO[H]
- 9'-Carboxy-gamma-chromanol (MNXM1119333; chebi:156199), C23H36O4, charge 0, SMILES CC1=C(C)C2=C(C=C1O)CC[C@@](C)(CCC[C@@H](C)CCC[C@@H](C)C(=O)O)O2
- ATP (MNXM3; chebi:30616), C10H12N5O13P3, charge -4, SMILES NC1=NC=NC2=C1N=CN2[C@@H]1O[C@H](COP(=O)([O-])OP(=O)([O-])OP(=O)([O-])[O-])[C@@H](O)[C@H]1O
- CoA (MNXM727276; chebi:57287), C21H32N7O16P3S, charge -4, SMILES CC(C)(COP(=O)([O-])OP(=O)([O-])OC[C@H]1O[C@@H](N2C=NC3=C2N=CN=C3N)[C@H](O)[C@@H]1OP(=O)([O-])[O-])[C@@H](O)C(=O)NCCC(=O)NCCS
- O2 (MNXM735438; chebi:15379), O2, charge 0, SMILES O=O
- NAD(+) (MNXM8; chebi:57540), C21H26N7O14P2, charge -1, SMILES NC(=O)C1=CC=C[N+]([C@@H]2O[C@H](COP(=O)([O-])OP(=O)([O-])OC[C@H]3O[C@@H](N4C=NC5=C4N=CN=C5N)[C@H](O)[C@@H]3O)[C@@H](O)[C@H]2O)=C1

The same reaction in each source database:
- VMH HMR_6472: Water + O2 + h + Nicotinamide adenine dinucleotide + Coenzyme A + ATP + 9-Carboxy-gamma-chromanol => Nicotinamide adenine dinucleotide - reduced + Propanoyl-CoA + AMP + Diphosphate + Hydrogen peroxide + 7-Carboxy-gamma-chromanol + hydroxide ion
